dTDP-4-dehydro-2,3,6-trideoxy-D-glucose 4-aminotransferase
Rhea reaction RHEA:49144

Enzyme classification: EC 2.6.1.110, dTDP-4-dehydro-2,3,6-trideoxy-D-glucose 4-aminotransferase
Equation: dTDP-4-amino-2,3,4,6-tetradeoxy-alpha-D-erythro-hexopyranose + 2-oxoglutarate = dTDP-4-dehydro-2,3,6-trideoxy-alpha-D-hexopyranose + L-glutamate
Left side:
- dTDP-4-amino-2,3,4,6-tetradeoxy-alpha-D-erythro-hexopyranose [dTDP-4-ammonio-2,3,4,6-tetradeoxy-α-D-glucose(1−)]: CHEBI:90945; formula C16H26N3O12P2, charge -1; SMILES Cc1cn([C@H]2C[C@H](O)[C@@H](COP(=O)([O-])OP(=O)([O-])O[C@@H]3CC[C@H]([NH3+])[C@@H](C)O3)O2)c(=O)[nH]c1=O
- 2-oxoglutarate [2-oxoglutarate(2−)]: CHEBI:16810; formula C5H4O5, charge -2; SMILES O=C([O-])CCC(=O)C(=O)[O-]
Right side:
- dTDP-4-dehydro-2,3,6-trideoxy-alpha-D-hexopyranose [dTDP-4-dehydro-2,3,6-trideoxy-α-D-glucose(2−)]: CHEBI:90944; formula C16H22N2O13P2, charge -2; SMILES Cc1cn([C@H]2C[C@H](O)[C@@H](COP(=O)([O-])OP(=O)([O-])O[C@@H]3CCC(=O)[C@@H](C)O3)O2)c(=O)[nH]c1=O
- L-glutamate [L-glutamate(1−)]: CHEBI:29985; formula C5H8NO4, charge -1; SMILES [NH3+][C@@H](CCC(=O)[O-])C(=O)[O-]
Reaction SMILES (left to right): CC1=CN([C@H]2C[C@H](O)[C@@H](COP(=O)([O-])OP(=O)([O-])O[C@@H]3CC[C@H]([NH3+])[C@@H](C)O3)O2)C(=O)NC1=O.O=C([O-])CCC(=O)C(=O)[O-]>>CC1=CN([C@H]2C[C@H](O)[C@@H](COP(=O)([O-])OP(=O)([O-])O[C@@H]3CCC(=O)[C@@H](C)O3)O2)C(=O)NC1=O.[NH3+][C@@H](CCC(=O)[O-])C(=O)[O-]
Status: approved, chemically balanced.
Cross-references: KEGG R08931; MetaCyc RXN-12407

Enzymes curated in Swiss-Prot (1 proteins, 1 organisms):
- Saccharopolyspora spinosa: spnR, dTDP-4-dehydro-2,3,6-trideoxy-D-glucose 4-aminotransferase (Q9ALN9; experimental; PMID:18345667)

Literature: PMID:18345667
